Reactions of EC class 2.1.1 outside named pathways (BKMS-react) (part 1 of 6)

1. S-adenosyl-L-methionine + (RS)-1-benzyl-1,2,3,4-tetrahydroisoquinoline = S-adenosyl-L-homocysteine + N-methyl-(RS)-1-benzyl-1,2,3,4-tetrahydroisoquinoline
   enzyme: (RS)-1-benzyl-1,2,3,4-tetrahydroisoquinoline N-methyltransferase (EC 2.1.1.115)
   note: natural substrates
   ids: KEGG R04713; MetaCyc 2.1.1.115-RXN; BRENDA BR1436
2. S-Adenosyl-L-methionine + (S)-Tetrahydroprotoberberine <=> S-Adenosyl-L-homocysteine + cis-N-Methyl-(S)-7,8,13,14-tetrahydroprotoberberine
   enzyme: (S)-tetrahydroprotoberberine N-methyltransferase (EC 2.1.1.122)
   note: natural substrates
   ids: KEGG R04716; MetaCyc 2.1.1.122-RXN; BRENDA BR1444
3. 3 S-adenosyl-L-methionine + [ribulose-1,5-bisphosphate carboxylase]-L-lysine = 3 S-adenosyl-L-homocysteine + [ribulose-1,5-bisphosphate carboxylase]-N6,N6,N6-trimethyl-L-lysine
   enzyme: [ribulose-bisphosphate carboxylase]-lysine N-methyltransferase (EC 2.1.1.127); [fructose-bisphosphate aldolase]-lysine N-methyltransferase (EC 2.1.1.259)
   note: natural substrates
   ids: KEGG R05179; MetaCyc 2.1.1.127-RXN; SABIO-RK 4796; BRENDA BR1449,BS377740,BS407375
4. S-adenosyl-L-methionine + trichlorophenol = S-adenosyl-L-homocysteine + trichloroanisole
   enzyme: chlorophenol O-methyltransferase (EC 2.1.1.136)
   note: natural substrates
   ids: KEGG R05754; MetaCyc 2.1.1.136-RXN; BRENDA BR29463
5. S-adenosyl-L-methionine + trans-aconitate = S-adenosyl-L-homocysteine + (E)-3-(methoxycarbonyl)pent-2-enedioate
   enzyme: trans-aconitate 2-methyltransferase (EC 2.1.1.144)
   note: natural substrates
   ids: KEGG R05763; MetaCyc RXN0-2441; SABIO-RK 5356; BRENDA BR29469
6. S-adenosyl-L-methionine + trans-aconitate = S-adenosyl-L-homocysteine + (E)-2-(methoxycarbonylmethyl)butenedioate
   enzyme: trans-aconitate 3-methyltransferase (EC 2.1.1.145)
   note: natural substrates
   ids: KEGG R05764; MetaCyc 2.1.1.145-RXN; SABIO-RK 5357; BRENDA BR29470
7. 5,10-methylenetetrahydrofolate + dCMP = dihydrofolate + deoxy-5-methylcytidylate
   enzyme: thymidylate synthase (EC 2.1.1.45); deoxycytidylate C-methyltransferase (EC 2.1.1.54)
   note: natural substrates
   ids: KEGG R01670; MetaCyc DEOXYCYTIDYLATE-C-METHYLTRANSFERASE-RXN; SABIO-RK 1796; BRENDA BR40556
8. S-adenosyl-L-methionine + Nalpha,Nalpha-dimethyl-L-histidine = S-adenosyl-L-homocysteine + hercynine
   enzyme: L-histidine Nalpha-methyltransferase (EC 2.1.1.44)
   note: last step of three-step reaction (see R01169, R10523+R10524+R04436); natural substrates
   ids: KEGG R04436; MetaCyc 2.1.1.44-RXN; BRENDA BR40563
9. S-adenosyl-L-methionine + an amine = S-adenosyl-L-homocysteine + a methylated amine
   enzyme: amine N-methyltransferase (EC 2.1.1.49)
   note: general reaction; natural substrates
   ids: KEGG R02808; MetaCyc AMINE-N-METHYLTRANSFERASE-RXN; BRENDA BR40570
10. S-adenosyl-L-methionine + uracil54 in tRNA = S-adenosyl-L-homocysteine + 5-methyluracil54 in tRNA
   enzyme: tRNA (uracil54-C5)-methyltransferase (EC 2.1.1.35)
   note: natural substrates, nucleotide
   ids: MetaCyc TRNA-URACIL-5--METHYLTRANSFERASE-RXN; BRENDA BR40571
11. S-adenosyl-L-methionine + a 4'-hydroxyisoflavone = S-adenosyl-L-homocysteine + a 4'-methoxyisoflavone
   enzyme: isoflavone 4'-O-methyltransferase (EC 2.1.1.46)
   note: natural substrates
   ids: KEGG R07331; MetaCyc ISOFLAVONE-4-O-METHYLTRANSFERASE-RXN; BRENDA BR40575
12. S-adenosyl-L-methionine + guanine46 in tRNA = S-adenosyl-L-homocysteine + N7-methylguanine46 in tRNA
   enzyme: tRNA (guanine46-N7)-methyltransferase (EC 2.1.1.33)
   note: natural substrates, nucleotide
   ids: MetaCyc TRNA-GUANINE-N7--METHYLTRANSFERASE-RXN; BRENDA BR40579
13. S-adenosyl-L-methionine + N-benzoyl-4-hydroxyanthranilate = S-adenosyl-L-homocysteine + N-benzoyl-4-methoxyanthranilate
   enzyme: N-benzoyl-4-hydroxyanthranilate 4-O-methyltransferase (EC 2.1.1.105)
   note: natural substrates
   ids: KEGG R04421; MetaCyc 2.1.1.105-RXN; BRENDA BR43864
14. S-adenosyl-L-methionine + L-tryptophan = S-adenosyl-L-homocysteine + L-2-methyltryptophan
   enzyme: tryptophan 2-C-methyltransferase (EC 2.1.1.106)
   note: natural substrates
   ids: KEGG R08547; MetaCyc RXN-16751; BRENDA BR43865
15. S-adenosyl-L-methionine + glucuronoxylan D-glucuronate = S-adenosyl-L-homocysteine + glucuronoxylan 4-O-methyl-D-glucuronate
   enzyme: glucuronoxylan 4-O-methyltransferase (EC 2.1.1.112)
   note: natural substrates, polymer
   ids: KEGG R04332; MetaCyc GLUCURONOXYLAN-4-O-METHYLTRANSFERASE-RXN; BRENDA BR43872
16. S-adenosyl-L-methionine + a fatty acid = S-adenosyl-L-homocysteine + a fatty acid methyl ester
   enzyme: fatty-acid O-methyltransferase (EC 2.1.1.15)
   note: natural substrates
   ids: KEGG R01349; MetaCyc FATTY-ACID-O-METHYLTRANSFERASE-RXN; BRENDA BR43881
17. S-adenosyl-L-methionine + a (1->4)-alpha-D-glucooligosaccharide = S-adenosyl-L-homocysteine + an oligosaccharide containing 6-methyl-D-glucose units
   enzyme: polysaccharide O-methyltransferase (EC 2.1.1.18)
   note: natural substrates, generic, polymer
   ids: KEGG R04396; MetaCyc POLYSACCHARIDE-O-METHYLTRANSFERASE-RXN; BRENDA BR43884
18. S-adenosyl-L-methionine + phenol = S-adenosyl-L-homocysteine + anisole
   enzyme: phenol O-methyltransferase (EC 2.1.1.25); thiol S-methyltransferase (EC 2.1.1.9)
   note: natural substrates
   ids: KEGG R01239; MetaCyc PHENOL-O-METHYLTRANSFERASE-RXN; SABIO-RK 1462; BRENDA BR43890
19. S-adenosyl-L-methionine + 2-iodophenol = S-adenosyl-L-homocysteine + 2-iodophenol methyl ether
   enzyme: iodophenol O-methyltransferase (EC 2.1.1.26)
   note: natural substrates
   ids: KEGG R03746; MetaCyc IODOPHENOL-O-METHYLTRANSFERASE-RXN; BRENDA BR43891
20. dimethylsulfonioacetate + L-homocysteine = (methylsulfanyl)acetate + L-methionine
   enzyme: thetin-homocysteine S-methyltransferase (EC 2.1.1.3)
   note: natural substrates
   ids: KEGG R04153; MetaCyc 2.1.1.3-RXN; BRENDA BR43892
21. S-adenosyl-L-methionine + O-demethylpuromycin = S-adenosyl-L-homocysteine + puromycin
   enzyme: O-demethylpuromycin O-methyltransferase (EC 2.1.1.38)
   note: natural substrates
   ids: KEGG R03633; MetaCyc 2.1.1.38-RXN; BRENDA BR43895
22. S-adenosyl-L-methionine + 3'-hydroxyflavone = S-adenosyl-L-homocysteine + 3'-methoxyflavone
   enzyme: tricetin 3',4',5'-O-trimethyltransferase (EC 2.1.1.169); emodin O-methyltransferase (EC 2.1.1.283); flavone 3'-O-methyltransferase (EC 2.1.1.42); 8-hydroxyquercetin 8-O-methyltransferase (EC 2.1.1.88); flavonoid 7-O-methyltransferase (EC 2.1.1.B75)
   note: natural substrates
   ids: MetaCyc RXN-12617; BRENDA BR43898,BS454826
23. S-adenosyl-L-methionine + [cytochrome c]-L-lysine = S-adenosyl-L-homocysteine + [cytochrome c]-N6-methyl-L-lysine
   enzyme: [cytochrome c]-lysine N-methyltransferase (EC 2.1.1.59)
   note: natural substrates, protein
   ids: MetaCyc 2.1.1.59-RXN; BRENDA BR43904
24. S-adenosyl-L-methionine + m7G(5')pppAm-mRNA = S-adenosyl-L-homocysteine + m7G(5')pppm6Am-mRNA
   enzyme: mRNA (2'-O-methyladenosine-N6-)-methyltransferase (EC 2.1.1.62)
   note: natural substrates, nucleotide
   ids: KEGG R03788; MetaCyc 2.1.1.62-RXN; BRENDA BR43905,BS319770
25. S-adenosyl-L-methionine + DNA adenine = S-adenosyl-L-homocysteine + DNA 6-methylaminopurine
   enzyme: site-specific DNA-methyltransferase (adenine-specific) (EC 2.1.1.72)
   note: restriction-modification system; natural substrates, nucleotide
   ids: KEGG R02961; MetaCyc 2.1.1.72-RXN; BRENDA BR43915,BS319867,BS454503
26. S-adenosyl-L-methionine + isoorientin = S-adenosyl-L-homocysteine + isoscoparin
   enzyme: isoorientin 3'-O-methyltransferase (EC 2.1.1.78)
   note: natural substrates
   ids: KEGG R03731; MetaCyc ISOORIENTIN-3-O-METHYLTRANSFERASE-RXN; BRENDA BR43920
27. S-adenosyl-L-methionine + pyridine + H+ = S-adenosyl-L-homocysteine + N-methylpyridinium
   enzyme: pyridine N-methyltransferase (EC 2.1.1.87)
   note: natural substrates
   ids: KEGG R02862; MetaCyc PYRIDINE-N-METHYLTRANSFERASE-RXN; BRENDA BR43927
28. S-adenosyl-L-methionine + dimethyl sulfide + H+ = S-adenosyl-L-homocysteine + trimethylsulfonium
   enzyme: thioether S-methyltransferase (EC 2.1.1.96)
   note: natural substrates
   ids: KEGG R02572; MetaCyc THIOETHER-S-METHYLTRANSFERASE-RXN; BRENDA BR43935
29. S-adenosyl-L-methionine + 3-hydroxyanthranilate = S-adenosyl-L-homocysteine + 3-hydroxy-4-methylanthranilate
   enzyme: 3-hydroxyanthranilate 4-C-methyltransferase (EC 2.1.1.97)
   note: natural substrates
   ids: KEGG R02667; MetaCyc 2.1.1.97-RXN; BRENDA BR43936
30. S-adenosyl-L-methionine + guanosine18 in tRNA = S-adenosyl-L-homocysteine + 2'-O-methylguanosine18 in tRNA
   enzyme: tRNA (guanosine18-2'-O)-methyltransferase (EC 2.1.1.34)
   note: natural substrates, nucleotide
   ids: MetaCyc 2.1.1.34-RXN; BRENDA BR47444
31. S-adenosyl-L-methionine + phenylethanolamine = S-adenosyl-L-homocysteine + N-methylphenylethanolamine
   enzyme: phenylethanolamine N-methyltransferase (EC 2.1.1.28)
   note: natural substrates
   ids: KEGG R04033; MetaCyc 2.1.1.28-RXN; BRENDA BR47633
32. S-adenosyl-L-methionine + a 7-hydroxyisoflavone = S-adenosyl-L-homocysteine + a 7-methoxyisoflavone
   enzyme: isoflavone 7-O-methyltransferase (EC 2.1.1.150)
   note: natural substrates
   ids: KEGG R07375; MetaCyc RXN-6241; BRENDA BR47908
33. S-adenosyl-L-methionine + guanosine2922 in 27S pre-rRNA = S-adenosyl-L-homocysteine + 2'-O-methylguanosine2922 in 27S pre-rRNA
   enzyme: 27S pre-rRNA (guanosine2922-2'-O)-methyltransferase (EC 2.1.1.167)
   note: natural substrates, nucleotide
   ids: MetaCyc RXN-11581; BRENDA BR49218
34. S-adenosyl-L-methionine + uridine2791 in 21S rRNA = S-adenosyl-L-homocysteine + 2'-O-methyluridine2791 in 21S rRNA
   enzyme: 21S rRNA (uridine2791-2'-O)-methyltransferase (EC 2.1.1.168)
   note: natural substrates, nucleotide
   ids: MetaCyc RXN-11580; BRENDA BR49219
35. S-adenosyl-L-methionine + guanosine2251 in 23S rRNA = S-adenosyl-L-homocysteine + 2'-O-methylguanosine2251 in 23S rRNA
   enzyme: 23S rRNA (guanosine2251-2'-O)-methyltransferase (EC 2.1.1.185)
   note: natural substrates, nucleotide
   ids: MetaCyc RXN-11588; BRENDA BR49220
36. S-adenosyl-L-methionine + cytidine2498 in 23S rRNA = S-adenosyl-L-homocysteine + 2'-O-methylcytidine2498 in 23S rRNA
   enzyme: 23S rRNA (cytidine2498-2'-O)-methyltransferase (EC 2.1.1.186)
   note: natural substrates, nucleotide
   ids: MetaCyc RXN-11589; BRENDA BR49221
37. S-adenosyl-L-methionine + uridine2552 in 23S rRNA = S-adenosyl-L-homocysteine + 2'-O-methyluridine2552 in 23S rRNA
   enzyme: 23S rRNA (uridine2552-2'-O)-methyltransferase (EC 2.1.1.166)
   note: natural substrates
   ids: MetaCyc RXN-11845; SABIO-RK 14350; BRENDA BR49238
38. 3 S-adenosyl-L-methionine + tricetin = 3 S-adenosyl-L-homocysteine + 3',4',5'-O-trimethyltricetin
   enzyme: tricetin 3',4',5'-O-trimethyltransferase (EC 2.1.1.169)
   note: natural substrates
   ids: MetaCyc RXN-11585; BRENDA BR49275
39. S-adenosyl-L-methionine + 3',5'-O-dimethyltricetin = S-adenosyl-L-homocysteine + 3',4',5'-O-trimethyltricetin
   enzyme: tricetin 3',4',5'-O-trimethyltransferase (EC 2.1.1.169)
   note: The enzyme from Triticum aestivum catalyses the sequential O-methylation of tricetin via 3'-O-methyltricetin, 3',5'-O-methyltricetin to 3',4',5'-O-trimethyltricetin |CITS: [16730127]|.; natural substrates
   ids: MetaCyc RXN-11584; BRENDA BR49278
40. S-adenosyl-L-methionine + guanine527 in 16S rRNA = S-adenosyl-L-homocysteine + N7-methylguanine527 in 16S rRNA
   enzyme: 16S rRNA (guanine527-N7)-methyltransferase (EC 2.1.1.170)
   note: natural substrates, nucleotide
   ids: MetaCyc RXN-11578; BRENDA BR49279
41. S-adenosyl-L-methionine + guanine966 in 16S rRNA = S-adenosyl-L-homocysteine + N2-methylguanine966 in 16S rRNA
   enzyme: 16S rRNA (guanine966-N2)-methyltransferase (EC 2.1.1.171)
   note: natural substrates, nucleotide
   ids: MetaCyc RXN0-6515; BRENDA BR49280
42. S-adenosyl-L-methionine + guanine1207 in 16S rRNA = S-adenosyl-L-homocysteine + N2-methylguanine1207 in 16S rRNA
   enzyme: 16S rRNA (guanine1207-N2)-methyltransferase (EC 2.1.1.172)
   note: natural substrates, nucleotide
   ids: MetaCyc RXN-11576; BRENDA BR49281
43. S-adenosyl-L-methionine + guanine2445 in 23S rRNA = S-adenosyl-L-homocysteine + N2-methylguanine2445 in 23S rRNA
   enzyme: 23S rRNA (guanine2445-N2)-methyltransferase (EC 2.1.1.173)
   note: natural substrates, nucleotide
   ids: MetaCyc RXN-11574; BRENDA BR49282
44. S-adenosyl-L-methionine + guanine1835 in 23S rRNA = S-adenosyl-L-homocysteine + N2-methylguanine1835 in 23S rRNA
   enzyme: 23S rRNA (guanine1835-N2)-methyltransferase (EC 2.1.1.174)
   note: natural substrates, nucleotide
   ids: MetaCyc RXN-11635; BRENDA BR49283
45. S-adenosyl-L-methionine + cytosine967 in 16S rRNA = S-adenosyl-L-homocysteine + 5-methylcytosine967 in 16S rRNA
   enzyme: 16S rRNA (cytosine967-C5)-methyltransferase (EC 2.1.1.176)
   note: natural substrates, nucleotide
   ids: MetaCyc RXN-11591; BRENDA BR49284
46. 2 S-adenosyl-L-methionine + tricetin = 2 S-adenosyl-L-homocysteine + 3',5'-O-dimethyltricetin
   enzyme: tricetin 3',4',5'-O-trimethyltransferase (EC 2.1.1.169); tricin synthase (EC 2.1.1.175)
   note: natural substrates
   ids: MetaCyc RXN-13196; SABIO-RK 15530; BRENDA BR49285
47. S-adenosyl-L-methionine + pseudouridine1915 in 23S rRNA = S-adenosyl-L-homocysteine + N3-methylpseudouridine1915 in 23S rRNA
   enzyme: 23S rRNA (pseudouridine1915-N3)-methyltransferase (EC 2.1.1.177)
   note: natural substrates, nucleotide
   ids: MetaCyc RXN-11592; BRENDA BR49286
48. S-adenosyl-L-methionine + cytosine1407 in 16S rRNA = S-adenosyl-L-homocysteine + 5-methylcytosine1407 in 16S rRNA
   enzyme: 16S rRNA (cytosine1407-C5)-methyltransferase (EC 2.1.1.178)
   note: natural substrates, nucleotide
   ids: MetaCyc RXN-11593; BRENDA BR49287
49. S-adenosyl-L-methionine + guanine1405 in 16S rRNA = S-adenosyl-L-homocysteine + N7-methylguanine1405 in 16S rRNA
   enzyme: 16S rRNA (guanine1405-N7)-methyltransferase (EC 2.1.1.179)
   note: natural substrates, nucleotide
   ids: MetaCyc RXN-11594; BRENDA BR49288
50. S-adenosyl-L-methionine + adenine1408 in 16S rRNA = S-adenosyl-L-homocysteine + N1-methyladenine1408 in 16S rRNA
   enzyme: 16S rRNA (adenine1408-N1)-methyltransferase (EC 2.1.1.180)
   note: natural substrates, nucleotide
   ids: MetaCyc RXN-11595; BRENDA BR49289
51. S-adenosyl-L-methionine + adenine1618 in 23S rRNA = S-adenosyl-L-homocysteine + N6-methyladenine1618 in 23S rRNA
   enzyme: 23S rRNA (adenine1618-N6)-methyltransferase (EC 2.1.1.181)
   note: natural substrates, nucleotide
   ids: MetaCyc RXN-11596; BRENDA BR49290
52. 4 S-adenosyl-L-methionine + adenine1518/adenine1519 in 16S rRNA = 4 S-adenosyl-L-homocysteine + N6-dimethyladenine1518/N6-dimethyladenine1519 in 16S rRNA
   enzyme: 16S rRNA (adenine1518-N6/adenine1519-N6)-dimethyltransferase (EC 2.1.1.182)
   note: natural substrates, nucleotide
   ids: MetaCyc RXN-11633; BRENDA BR49291
53. 4 S-adenosyl-L-methionine + adenine1779/adenine1780 in 18S rRNA = 4 S-adenosyl-L-homocysteine + N6-dimethyladenine1779/N6-dimethyladenine1780 in 18S rRNA
   enzyme: 18S rRNA (adenine1779-N6/adenine1780-N6)-dimethyltransferase (EC 2.1.1.183)
   note: natural substrates, nucleotide
   ids: MetaCyc RXN-11634; BRENDA BR49292
54. 2 S-adenosyl-L-methionine + adenine2085 in 23S rRNA = 2 S-adenosyl-L-homocysteine + N6-dimethyladenine2085 in 23S rRNA
   enzyme: 23S rRNA (adenine2085-N6)-dimethyltransferase (EC 2.1.1.184)
   note: natural substrates, nucleotide
   ids: MetaCyc RXN-11597; BRENDA BR49293
55. S-adenosyl-L-methionine + uracil1498 in 16S rRNA = S-adenosyl-L-homocysteine + N3-methyluracil1498 in 16S rRNA
   enzyme: 16S rRNA (uracil1498-N3)-methyltransferase (EC 2.1.1.193)
   note: natural substrates, nucleotide
   ids: MetaCyc RXN-11598; BRENDA BR49295
56. S-adenosyl-L-methionine + guanine745 in 23S rRNA = S-adenosyl-L-homocysteine + N1-methylguanine745 in 23S rRNA
   enzyme: 23S rRNA (guanine745-N1)-methyltransferase (EC 2.1.1.187)
   note: natural substrates, nucleotide
   ids: MetaCyc RXN-11573; BRENDA BR49296
57. S-adenosyl-L-methionine + guanine748 in 23S rRNA = S-adenosyl-L-homocysteine + N1-methylguanine748 in 23S rRNA
   enzyme: 23S rRNA (guanine748-N1)-methyltransferase (EC 2.1.1.188)
   note: natural substrates, nucleotide
   ids: MetaCyc RXN-11599; BRENDA BR49297
58. S-adenosyl-L-methionine + uracil747 in 23S rRNA = S-adenosyl-L-homocysteine + 5-methyluracil747 in 23S rRNA
   enzyme: 23S rRNA (uracil747-C5)-methyltransferase (EC 2.1.1.189)
   note: natural substrates, nucleotide
   ids: MetaCyc RXN-11600; BRENDA BR49298
59. S-adenosyl-L-methionine + uracil1939 in 23S rRNA = S-adenosyl-L-homocysteine + 5-methyluracil1939 in 23S rRNA
   enzyme: 23S rRNA (uracil1939-C5)-methyltransferase (EC 2.1.1.190)
   note: natural substrates, nucleotide
   ids: MetaCyc RXN-11601; BRENDA BR49299
60. S-adenosyl-L-methionine + cytosine1962 in 23S rRNA = S-adenosyl-L-homocysteine + 5-methylcytosine1962 in 23S rRNA
   enzyme: 23S rRNA (cytosine1962-C5)-methyltransferase (EC 2.1.1.191)
   note: natural substrates, nucleotide
   ids: MetaCyc RXN-11602; BRENDA BR49301
61. 2 S-adenosyl-L-methionine + adenine2503 in 23S rRNA + 2 reduced [2Fe-2S] ferredoxin = S-adenosyl-L-homocysteine + L-methionine + 5'-deoxyadenosine + 2-methyladenine2503 in 23S rRNA + 2 oxidized [2Fe-2S] ferredoxin
   enzyme: 23S rRNA (adenine2503-C2)-methyltransferase (EC 2.1.1.192)
   note: natural substrates, generic, nucleotide, protein
   ids: MetaCyc RXN-11586; BRENDA BR49302
62. S-adenosyl-L-methionine + cytidine1402 in 16S rRNA = S-adenosyl-L-homocysteine + 2'-O-methylcytidine1402 in 16S rRNA
   enzyme: 16S rRNA (cytidine1402-2'-O)-methyltransferase (EC 2.1.1.198)
   note: natural substrates, nucleotide
   ids: MetaCyc RXN-11637; BRENDA BR49304
63. S-adenosyl-L-methionine + 2-methoxy-6-all-trans-polyprenyl-1,4-benzoquinol = S-adenosyl-L-homocysteine + 6-methoxy-3-methyl-2-all-trans-polyprenyl-1,4-benzoquinol
   enzyme: 2-methoxy-6-polyprenyl-1,4-benzoquinol methylase (EC 2.1.1.201)
   note: natural substrates, generic, polymer
   ids: MetaCyc RXN-11754; BRENDA BR49307,BS410184
64. S-adenosyl-L-methionine + cytidine34 in tRNA = S-adenosyl-L-homocysteine + 2'-O-methylcytidine34 in tRNA
   enzyme: tRNA (cytidine34-2'-O)-methyltransferase (EC 2.1.1.207)
   note: The enzyme from Escherichia coli catalyses the 2'-O-methylation of cytidine or 5-carboxymethylaminomethyluridine at the wobble position at nucleotide 34 in tRNALeuCmAA and tRNALeuCmnm5UmAA. The enzyme is selective for the two tRNALeu isoacceptors and only methylates these when they present the correct anticodon loop sequence and modification pattern. Specifically, YibK requires a pyrimidine nucleoside at position 34, it has a clear preference for an adenosine at position 35, and it fails to methylate without prior addition of the N6-(isopentenyl)-2-methylthioadenosine modification at position 37.  A second reaction catalyzed by this enzyme is:  |FRAME:RXN-11865|; natural substrates, nucleotide
   ids: MetaCyc RXN-11860; BRENDA BR49445
65. S-adenosyl-L-methionine + 5-carboxymethylaminomethyluridine34 in tRNALeu = S-adenosyl-L-homocysteine + 5-carboxymethylaminomethyl-2'-O-methyluridine34 in tRNALeu
   enzyme: tRNA (cytidine34-2'-O)-methyltransferase (EC 2.1.1.207)
   note: natural substrates, nucleotide
   ids: MetaCyc RXN-11865; BRENDA BR49446
66. S-adenosyl-L-methionine + cytidine32 in tRNA = S-adenosyl-L-homocysteine + 2'-O-methylcytidine32 in tRNA
   enzyme: tRNA (cytidine32/uridine32-2'-O)-methyltransferase (EC 2.1.1.200); tRNA (cytidine32/guanosine34-2'-O)-methyltransferase (EC 2.1.1.205)
   note: natural substrates, nucleotide
   ids: MetaCyc RXN-11866; BRENDA BR49447
67. S-adenosyl-L-methionine + uridine32 in tRNA = S-adenosyl-L-homocysteine + 2'-O-methyluridine32 in tRNA
   enzyme: tRNA (cytidine32/uridine32-2'-O)-methyltransferase (EC 2.1.1.200)
   note: natural substrates, nucleotide
   ids: MetaCyc RXN-11867; BRENDA BR49448
68. S-adenosyl-L-methionine + cytosine38 in tRNA = S-adenosyl-L-homocysteine + 5-methylcytosine38 in tRNA
   enzyme: tRNA (cytosine38-C5)-methyltransferase (EC 2.1.1.204)
   note: natural substrates, nucleotide
   ids: MetaCyc RXN-11855; BRENDA BR49450
69. S-adenosyl-L-methionine + cytidine56 in tRNA = S-adenosyl-L-homocysteine + 2'-O-methylcytidine56 in tRNA
   enzyme: tRNA (cytidine56-2'-O)-methyltransferase (EC 2.1.1.206)
   note: natural substrates, nucleotide
   ids: MetaCyc RXN-11869; BRENDA BR49451
70. S-adenosyl-L-methionine + uridine2479 in 23S rRNA = S-adenosyl-L-homocysteine + 2'-O-methyluridine2479 in 23S rRNA
   enzyme: 23S rRNA (uridine2479-2'-O)-methyltransferase (EC 2.1.1.208)
   note: natural substrates, nucleotide
   ids: MetaCyc RXN-12227; BRENDA BR49452
71. S-adenosyl-L-methionine + guanine2535 in 23S rRNA = S-adenosyl-L-homocysteine + N1-methylguanine2535 in 23S rRNA
   enzyme: 23S rRNA (guanine2535-N1)-methyltransferase (EC 2.1.1.209)
   note: natural substrates, nucleotide
   ids: MetaCyc RXN-12228; BRENDA BR49453
72. 2 S-adenosyl-L-methionine + guanine10 in tRNA = 2 S-adenosyl-L-homocysteine + N2-dimethylguanine10 in tRNA
   enzyme: tRNA (guanine10-N2)-dimethyltransferase (EC 2.1.1.213)
   note: natural substrates, nucleotide
   ids: MetaCyc RXN-12373; BRENDA BR49684
73. S-adenosyl-L-methionine + N2-methylguanine10 in tRNA = S-adenosyl-L-homocysteine + N2-dimethylguanine10 in tRNA
   enzyme: tRNA (guanine10-N2)-dimethyltransferase (EC 2.1.1.213)
   note: The enzyme catalyzes two reactions.  This reaction is part of the overall reaction  |FRAME: RXN-12373|.; natural substrates, nucleotide
   ids: MetaCyc RXN-12372; BRENDA BR49686
74. 2 S-adenosyl-L-methionine + guanine26 in tRNA = 2 S-adenosyl-L-homocysteine + N2-dimethylguanine26 in tRNA
   enzyme: tRNA (guanine26-N2)-dimethyltransferase (EC 2.1.1.216)
   note: natural substrates, nucleotide
   ids: MetaCyc RXN-12377; BRENDA BR49689
75. S-adenosyl-L-methionine + guanine37 in tRNA = S-adenosyl-L-homocysteine + N1-methylguanine37 in tRNA
   enzyme: tRNA (guanine37-N1)-methyltransferase (EC 2.1.1.228)
   note: natural substrates, nucleotide
   ids: MetaCyc RXN-12458; BRENDA BR49690
76. S-adenosyl-L-methionine + guanine9 in tRNA = S-adenosyl-L-homocysteine + N1-methylguanine9 in tRNA
   enzyme: tRNA (guanine9-N1)-methyltransferase (EC 2.1.1.221)
   note: natural substrates, nucleotide
   ids: MetaCyc RXN-12459; BRENDA BR49691
77. S-adenosyl-L-methionine + adenine22 in tRNA = S-adenosyl-L-homocysteine + N1-methyladenine22 in tRNA
   enzyme: tRNA (adenine22-N1)-methyltransferase (EC 2.1.1.217)
   note: natural substrates, nucleotide
   ids: MetaCyc RXN-12472; BRENDA BR49692
78. S-adenosyl-L-methionine + adenine9 in tRNA = S-adenosyl-L-homocysteine + N1-methyladenine9 in tRNA
   enzyme: tRNA (adenine9-N1)-methyltransferase (EC 2.1.1.218)
   note: natural substrates, nucleotide
   ids: MetaCyc RXN-12471; BRENDA BR49693
79. 2 S-adenosyl-L-methionine + adenine57/adenine58 in tRNA = 2 S-adenosyl-L-homocysteine + N1-methyladenine57/N1-methyladenine58 in tRNA
   enzyme: tRNA (adenine57-N1/adenine58-N1)-methyltransferase (EC 2.1.1.219)
   note: natural substrates, nucleotide
   ids: MetaCyc RXN-12469; BRENDA BR49694
80. S-adenosyl-L-methionine + adenine37 in tRNA1Val = S-adenosyl-L-homocysteine + N6-methyladenine37 in tRNA1Val
   enzyme: tRNA1Val (adenine37-N6)-methyltransferase (EC 2.1.1.223)
   note: natural substrates, nucleotide
   ids: MetaCyc RXN-12480; BRENDA BR49696,BS413577
81. S-adenosyl-L-methionine + adenosine1067 in 23S rRNA = S-adenosyl-L-homocysteine + 2'-O-methyladenosine1067 in 23S rRNA
   enzyme: 23S rRNA (adenosine1067-2'-O)-methyltransferase (EC 2.1.1.230)
   note: natural substrates, nucleotide
   ids: MetaCyc RXN-12464; BRENDA BR49701
82. S-adenosyl-L-methionine + cytidine1920 in 23S rRNA = S-adenosyl-L-homocysteine + 2'-O-methylcytidine1920 in 23S rRNA
   enzyme: 23S rRNA (cytidine1920-2'-O)-methyltransferase (EC 2.1.1.226)
   note: natural substrates, nucleotide
   ids: MetaCyc RXN-12463; BRENDA BR49702
83. S-adenosyl-L-methionine + cytidine1409 in 16S rRNA = S-adenosyl-L-homocysteine + 2'-O-methylcytidine1409 in 16S rRNA
   enzyme: 16S rRNA (cytidine1409-2'-O)-methyltransferase (EC 2.1.1.227)
   note: natural substrates, nucleotide
   ids: MetaCyc RXN-12462; BRENDA BR49703
84. S-adenosyl-L-methionine + a 4'-hydroxyflavanone = S-adenosyl-L-homocysteine + a 4'-methoxyflavanone
   enzyme: kaempferol 4'-O-methyltransferase (EC 2.1.1.155); flavonoid 4'-O-methyltransferase (EC 2.1.1.231)
   note: natural substrates
   ids: MetaCyc RXN-12719; SABIO-RK 7034; BRENDA BR49744,BS374592
85. 2 S-adenosyl-L-methionine + trans-resveratrol = 2 S-adenosyl-L-homocysteine + pterostilbene
   enzyme: trans-resveratrol di-O-methyltransferase (EC 2.1.1.240)
   note: natural substrates
   ids: MetaCyc RXN-12805; BRENDA BR49881
86. 2 S-adenosyl-L-methionine + 8-amino-8-demethylriboflavin = 2 S-adenosyl-L-homocysteine + roseoflavin
   enzyme: 8-amino-8-demethylriboflavin N,N-dimethyltransferase (EC 2.1.1.343)
   note: natural substrates
   ids: MetaCyc RXN-18564; BRENDA BR49884
87. S-adenosyl-L-methionine + guanine1516 in 16S rRNA = S-adenosyl-L-homocysteine + N2-methylguanine1516 in 16S rRNA
   enzyme: 16S rRNA (guanine1516-N2)-methyltransferase (EC 2.1.1.242)
   note: natural substrates, nucleotide
   ids: MetaCyc RXN0-6731; BRENDA BR49987
88. methanethiol + CoM = methyl-CoM + hydrogen sulfide
   enzyme: methylated-thiol-coenzyme M methyltransferase (EC 2.1.1.251)
   note: natural substrates
   ids: MetaCyc RXN-13229; BRENDA BR50045
89. S-adenosyl-L-methionine + guanine6 in tRNA = S-adenosyl-L-homocysteine + N2-methylguanine6 in tRNA
   enzyme: tRNA (guanine6-N2)-methyltransferase (EC 2.1.1.256)
   note: natural substrates, nucleotide
   ids: MetaCyc RXN-13195; BRENDA BR50114
90. S-adenosyl-L-methionine + pseudouridine54 in tRNA = S-adenosyl-L-homocysteine + N1-methylpseudouridine54 in tRNA
   enzyme: tRNA (pseudouridine54-N1)-methyltransferase (EC 2.1.1.257)
   note: natural substrates, nucleotide
   ids: MetaCyc RXN-13326; BRENDA BR50115
91. 2 S-adenosyl-L-methionine + squalene = 2 S-adenosyl-L-homocysteine + 3,22-dimethyl-1,2,23,24-tetradehydro-2,3,22,23-tetrahydrosqualene
   enzyme: squalene methyltransferase (EC 2.1.1.262)
   note: natural substrates
   ids: MetaCyc RXN-13752; SABIO-RK 16149; BRENDA BR50273
92. 2 S-adenosyl-L-methionine + C30 botryococcene = 2 S-adenosyl-L-homocysteine + 3,20-dimethyl-1,2,21,22-tetradehydro-2,3,20,21-tetrahydrobotryococcene
   enzyme: botryococcene C-methyltransferase (EC 2.1.1.263)
   note: natural substrates
   ids: MetaCyc RXN-13754; SABIO-RK 16150; BRENDA BR50276
93. S-adenosyl-L-methionine + C30 botryococcene = S-adenosyl-L-homocysteine + 20-methyl-21,22-didehydro-20,21-dihydrobotryococcene
   enzyme: botryococcene C-methyltransferase (EC 2.1.1.263)
   note: natural substrates
   ids: MetaCyc RXN-14258; BRENDA BR50279
94. S-adenosyl-L-methionine + 20-methyl-21,22-didehydro-20,21-dihydrobotryococcene = S-adenosyl-L-homocysteine + 3,20-dimethyl-1,2,21,22-tetradehydro-2,3,20,21-tetrahydrobotryococcene
   enzyme: botryococcene C-methyltransferase (EC 2.1.1.263)
   note: natural substrates
   ids: MetaCyc RXN-14259; BRENDA BR50280
95. S-adenosyl-L-methionine + guanine2069 in 23S rRNA = S-adenosyl-L-homocysteine + N7-methylguanine2069 in 23S rRNA
   enzyme: 23S rRNA (guanine2069-N7)-methyltransferase (EC 2.1.1.264)
   note: natural substrates, nucleotide
   ids: MetaCyc RXN0-6950; BRENDA BR50281
96. S-adenosyl-L-methionine + tellurite = S-adenosyl-L-homocysteine + methanetelluronate
   enzyme: tellurite methyltransferase (EC 2.1.1.265)
   note: natural substrates
   ids: MetaCyc RXN0-6576; BRENDA BR50282
97. S-adenosyl-L-methionine + adenine2030 in 23S rRNA = S-adenosyl-L-homocysteine + N6-methyladenine2030 in 23S rRNA
   enzyme: 23S rRNA (adenine2030-N6)-methyltransferase (EC 2.1.1.266)
   note: natural substrates, nucleotide
   ids: MetaCyc RXN0-6998; BRENDA BR50395
98. S-adenosyl-L-methionine + a 5'-hydroxy-3'-methoxyflavonoid = S-adenosyl-L-homocysteine + a 3',5'-dimethoxyflavonoid
   enzyme: flavonoid 3',5'-methyltransferase (EC 2.1.1.267)
   note: natural substrates
   ids: MetaCyc RXN-13956; BRENDA BR50397
99. S-adenosyl-L-methionine + cytosine32 in tRNAThr = S-adenosyl-L-homocysteine + N3-methylcytosine32 in tRNAThr
   enzyme: tRNAThr (cytosine32-N3)-methyltransferase (EC 2.1.1.268)
   note: natural substrates, nucleotide
   ids: MetaCyc RXN-13998; BRENDA BR50398
100. S-adenosyl-L-methionine + cytosine32 in tRNASer = S-adenosyl-L-homocysteine + N3-methylcytosine32 in tRNASer
   enzyme: tRNAThr (cytosine32-N3)-methyltransferase (EC 2.1.1.268)
   note: natural substrates, nucleotide
   ids: MetaCyc RXN-13999; BRENDA BR50399
101. S-adenosyl-L-methionine + 2-[(3S)-3-carboxy-3-aminopropyl]-L-histidine-[translation elongation factor 2] = S-adenosyl-L-homocysteine + 2-[(3S)-3-carboxy-3-(methylamino)propyl]-L-histidine-[translation elongation factor 2]
   enzyme: diphthine synthase (EC 2.1.1.98)
   note: subsequently R08468; natural substrates, protein
   ids: KEGG R04481; MetaCyc RXN-11370; BRENDA BR50529
102. S-adenosyl-L-methionine + cobalt-factor III + reduced acceptor = S-adenosyl-L-homocysteine + cobalt-precorrin-4 + acceptor + H+
   enzyme: cobalt-factor III methyltransferase (EC 2.1.1.272)
   note: natural substrates, generic, protein
   ids: MetaCyc RXN-14314; BRENDA BR50535
103. 2 S-adenosyl-L-methionine + sarcosine = 2 S-adenosyl-L-homocysteine + betaine
   enzyme: sarcosine/dimethylglycine N-methyltransferase (EC 2.1.1.157)
   note: natural substrates
   ids: MetaCyc RXN-13405; BRENDA BR50617
104. S-adenosyl-L-methionine + anthranilate = S-adenosyl-L-homocysteine + O-methyl anthranilate
   enzyme: benzoate O-methyltransferase (EC 2.1.1.273); salicylate 1-O-methyltransferase (EC 2.1.1.274); anthranilate O-methyltransferase (EC 2.1.1.277); 4-methoxybenzoic acid carboxyl methyltransferase (EC 2.1.1.B126)
   note: natural substrates
   ids: MetaCyc RXN-14453; SABIO-RK 14113; BRENDA BR50623
105. S-adenosyl-L-methionine + 3-phenylpyruvate = S-adenosyl-L-homocysteine + (3S)-2-oxo-3-phenylbutanoate
   enzyme: phenylpyruvate C3-methyltransferase (EC 2.1.1.281)
   note: natural substrates
   ids: MetaCyc RXN-14468; BRENDA BR50627
106. S-adenosyl-L-methionine + adenine2142 in 25S rRNA = S-adenosyl-L-homocysteine + N1-methyladenine2142 in 25S rRNA
   enzyme: 25S rRNA (adenine2142-N1)-methyltransferase (EC 2.1.1.286)
   note: natural substrates, nucleotide
   ids: MetaCyc RXN-14549; BRENDA BR50632
107. S-adenosyl-L-methionine + adenine645 in 25S rRNA = S-adenosyl-L-homocysteine + N1-methyladenine645 in 25S rRNA
   enzyme: 25S rRNA (adenine645-N1)-methyltransferase (EC 2.1.1.287)
   note: natural substrates, nucleotide
   ids: MetaCyc RXN-14550; BRENDA BR50633
108. S-adenosyl-L-methionine + L-histidine = S-adenosyl-L-homocysteine + Nalpha-methyl-L-histidine
   enzyme: L-histidine Nalpha-methyltransferase (EC 2.1.1.44)
   note: natural substrates
   ids: MetaCyc RXN-14438; BRENDA BR50752
109. S-adenosyl-L-methionine + Nalpha-methyl-L-histidine = S-adenosyl-L-homocysteine + Nalpha,Nalpha-dimethyl-L-histidine
   enzyme: L-histidine Nalpha-methyltransferase (EC 2.1.1.44)
   note: natural substrates
   ids: MetaCyc RXN-14437; BRENDA BR50753
110. S-adenosyl-L-methionine + (R)-reticuline = S-adenosyl-L-homocysteine + (R)-laudanine
   enzyme: (R,S)-reticuline 7-O-methyltransferase (EC 2.1.1.291)
   note: natural substrates
   ids: MetaCyc RXN-8701; BRENDA BR50790
111. S-adenosyl-L-methionine + a 3'-hydroxyflavonoid = S-adenosyl-L-homocysteine + a 3'-methoxyflavonoid
   enzyme: flavonoid 3',5'-methyltransferase (EC 2.1.1.267)
   note: natural substrates
   ids: MetaCyc RXN-13955; BRENDA BR50826
112. S-adenosyl-L-methionine + 3-hydroxy-5-methyl-1-naphthoate = S-adenosyl-L-homocysteine + 3-methoxy-5-methyl-1-naphthoate
   enzyme: 3-hydroxy-5-methyl-1-naphthoate 3-O-methyltransferase (EC 2.1.1.302)
   note: natural substrates
   ids: MetaCyc RXN-15304; BRENDA BR50861
113. S-adenosyl-L-methionine + 2,7-dihydroxy-5-methyl-1-naphthoate = S-adenosyl-L-homocysteine + 2-hydroxy-7-methoxy-5-methyl-1-naphthoate
   enzyme: 2,7-dihydroxy-5-methyl-1-naphthoate 7-O-methyltransferase (EC 2.1.1.303)
   note: natural substrates
   ids: MetaCyc RXN-15306; BRENDA BR50862
114. S-adenosyl-L-methionine + [ribosomal protein L3]-L-glutamine = S-adenosyl-L-homocysteine + [ribosomal protein L3]-N5-methyl-L-glutamine
   enzyme: ribosomal protein L3 N5-glutamine methyltransferase (EC 2.1.1.298)
   note: natural substrates, protein
   ids: MetaCyc RXN0-1241; BRENDA BR50943
115. S-adenosyl-L-methionine + (+/-)-pavine = S-adenosyl-L-homocysteine + N-methylpavine
   enzyme: pavine N-methyltransferase (EC 2.1.1.300)
   note: natural substrates
   ids: MetaCyc RXN-15244; SABIO-RK 15263; BRENDA BR50945
116. 2 S-adenosyl-L-methionine + N-terminal L-alanine-[cypemycin] = 2 S-adenosyl-L-homocysteine + N-terminal N,N-dimethyl-L-alanine-[cypemycin]
   enzyme: cypemycin N-terminal methyltransferase (EC 2.1.1.301)
   note: natural substrates, protein
   ids: MetaCyc RXN-15243; BRENDA BR51036
117. 2 S-adenosyl-L-methionine + adenine37 in tRNA + 2 reduced [2Fe-2S] ferredoxin = S-adenosyl-L-homocysteine + L-methionine + 5'-deoxyadenosine + 2-methyladenine37 in tRNA + 2 oxidized [2Fe-2S] ferredoxin
   enzyme:  (EC 2.1.1); 23S rRNA (adenine2503-C2)-methyltransferase (EC 2.1.1.192)
   note: natural substrates, generic, nucleotide, protein
   ids: MetaCyc RXN0-7007; BRENDA BR51179
118. S-adenosyl-L-methionine + cytosine2870 in 25S rRNA = S-adenosyl-L-homocysteine + 5-methylcytosine2870 in 25S rRNA
   enzyme: 25S rRNA (cytosine2870-C5)-methyltransferase (EC 2.1.1.310)
   note: natural substrates, nucleotide
   ids: MetaCyc RXN-15843; BRENDA BR51181
119. S-adenosyl-L-methionine + cytosine2278 in 25S rRNA = S-adenosyl-L-homocysteine + 5-methylcytosine2278 in 25S rRNA
   enzyme: 25S rRNA (cytosine2278-C5)-methyltransferase (EC 2.1.1.311)
   note: natural substrates, nucleotide
   ids: MetaCyc RXN-15844; BRENDA BR51182
120. S-adenosyl-L-methionine + uracil2843 in 25S rRNA = S-adenosyl-L-homocysteine + N3-methyluracil2843 in 25S rRNA
   enzyme: 25S rRNA (uracil2843-N3)-methyltransferase (EC 2.1.1.312)
   note: natural substrates, nucleotide
   ids: MetaCyc RXN-15845; BRENDA BR51183
121. S-adenosyl-L-methionine + uracil2634 in 25S rRNA = S-adenosyl-L-homocysteine + N3-methyluracil2634 in 25S rRNA
   enzyme: 25S rRNA (uracil2634-N3)-methyltransferase (EC 2.1.1.313)
   note: natural substrates, nucleotide
   ids: MetaCyc RXN-15846; BRENDA BR51184
122. S-adenosyl-L-methionine + a (4E,8E)-sphinga-4,8-dienine ceramide = S-adenosyl-L-homocysteine + a 9-methyl-(4E,8E)-sphinga-4,8-dienine ceramide
   enzyme: sphingolipid C9-methyltransferase (EC 2.1.1.317)
   note: natural substrates, generic
   ids: MetaCyc RXN-16336; BRENDA BR51398
123. 2 S-adenosyl-L-methionine + [protein]-L-arginine = 2 S-adenosyl-L-homocysteine + [protein]-Nomega,Nomega-dimethyl-L-arginine
   enzyme: type I protein arginine methyltransferase (EC 2.1.1.319); type II protein arginine methyltransferase (EC 2.1.1.320)
   note: natural substrates, protein
   ids: MetaCyc RXN-17120,RXN-17121; BRENDA BR51514,BR51517